Pathway: (S)-allantoin degradation
Organism: Solibacter usitatus (strain Ellin6076)

Class: Nitrogen metabolism

Sub-pathway: allantoate from (S)-allantoin
Step 1 of 1: Allantoinase, gene allB (Acid_0362), UniProt Q02C42, EC 3.5.2.5
  (S)-allantoin + H2O = allantoate + H(+) [RHEA:17029]
  Cofactors: Zn(2+)
  Evidence for the pathway: by sequence model
